Organism: Bacillus cereus ATCC 14579
Source: RegPrecise 3
Regulator type: RNA regulatory element
Size: 2 genes in 1 operons
Method: comparative genomics reconstruction; positions are relative to the first gene's start codon

Regulated operons:
- cysE-cysS. Element: GAAAAGCGACGAGAA... at -396 (score 110.4). Genes: cysE (BC0109): Serine acetyltransferase (EC 2.3.1.30); cysS (BC0110): Cysteinyl-tRNA synthetase (EC 6.1.1.16).

Regulon: T-box(Cys) regulon
Biological process: Amino acid metabolism
Effector: Cys-tRNA
Regulator family: RF00230
Regulog: T-box(Cys) - Bacillales
